Organism: Homo sapiens
Source: HumanCyc (gene list; steps from MetaCyc)

Reactions in order:
1. L-aspartate + GTP + IMP => 2 H+ + adenylo-succinate + phosphate + GDP (EC 6.3.4.4)
   enzyme: Adenylosuccinate synthetase isozyme 1, encoded by ADSS1
   enzyme: Adenylosuccinate synthetase isozyme 2, encoded by ADSS2
2. adenylo-succinate => AMP + fumarate (EC 4.3.2.2)
   enzyme: adenylosuccinate lyase, encoded by ADSL
3. AMP + ATP <=> 2 ADP (EC 2.7.4.3)
   enzyme: adenylate kinase isoenzyme 4, mitochondrial, encoded by AK4; located in mitochondrion
   enzyme: GTP:AMP phosphotransferase mitochondrial, encoded by AK3; located in mitochondrion
   enzyme: Adenylate kinase isoenzyme 1, encoded by AK1; located in cytosol
   enzyme: Adenylate kinase 2, mitochondrial, encoded by AK2; located in mitochondrion
   enzyme: AMP kinase, encoded by AK5; located in cytosol; evidence: experimental, PMID 10215863. Note: Human tissues contain eight isozymes of adenylate kinase (AK) named AK1–8 [PMID 21080915]. The HS07943 gene was cloned and expressed in Escherichia coli, and the recombinant protein was purified and characterized [PMID 10215863]. While most kinetic studies of the AKs have been performed with AMP as the substrate [PMID 2542324, 8843353, 2478555, 9813319], it has been shown that at least a few of them can also phosphorylate dAMP. Chicken AK1 and bovine AK3 have been reported to phosphorylate dAMP at a lower efficiency (10–40% relative to AMP phosphorylation) [PMID 8224235, 6244157]. AK5 catalyzes the phosphorylation of AMP and dAMP with equal efficiency. When GTP is used as the phosphate donor, the enzyme can also accept CMP as substrate [PMID 10215863]. AK6 phosphorylates AMP and dAMP, as well as CMP and dCMP [PMID 15630091]. AK7 and AK8 phosphorylate AMP, CMP, dAMP and dCMP with ATP as the phosphate donor, and also AMP, CMP and dCMP with GTP as the phosphate donor [PMID 10215863]. Difference among the AK isozymes also occur regarding the phosphate donor. AK1 and AK2 use ATP, CTP, GTP, UTP, and ITP [PMID 5940], AK3 can use only GTP and ITP [PMID 5940], AK4 has been tested only with ATP [PMID 9813319], and AK5, which was tested with ATP, GTP, CTP, and UTP, can only use ATP and GTP [PMID 10215863]. AK1,AK5, AK7 and AK8 are cytosolic [PMID 8647254, 10215863]; AK2, AK3 and most likely AK4 are located in the mitochondria [PMID 8647254, 9813319], and AK6 is located in the nucleus [PMID 15630091]. The AKs are expressed in most tissues that have been investigated, although the expression levels of the individual isoforms differ. AK1 mRNA is present at high levels in skeletal muscle, brain, and erythrocytes. AK2 mRNA is present in liver, kidney, spleen, muscle, and pancreas. AK3 mRNA is detected in liver and heart, AK4 mRNA (in rat) is expressed mainly in neurons located in several regions of the CNS and in the liver [PMID 8468325, 9434148], and AK5 mRNA has been detected only in brain, although it is most likely also present in corneal stroma and breast, since two expressed sequence tag clones were derived from these tissues [PMID 10215863].
   enzyme: Putative adenylate kinase-like protein C9orf98, encoded by AK8
   enzyme: Putative adenylate kinase 7, encoded by AK7
4. ADP [mitochondrial matrix] + phosphate [mitochondrial matrix] + 4 H+ [mitochondrial intermembrane space] <=> ATP [mitochondrial matrix] + H2O [mitochondrial matrix] + 3 H+ [mitochondrial matrix] (EC 3.6.3.14)
   enzyme: ATP synthase subunit epsilon, mitochondrial, encoded by ATP5F1E; located in mitochondrion
   enzyme: ATP synthase subunit delta, mitochondrial, encoded by ATP5F1D; located in mitochondrion
   enzyme: ATP synthase subunit b, mitochondrial, encoded by ATP5PB; located in mitochondrial matrix
   enzyme: ATP synthase subunit epsilon-like protein, mitochondrial, encoded by ATP5F1EP2
   enzyme: ATP synthase F chain, mitochondrial, encoded by ATP5MF; located in mitochondrion
   enzyme: ATP synthase 8, gene not recorded; located in mitochondrial inner membrane
   enzyme: ATP synthase subunit e, mitochondrial, encoded by ATP5ME; located in mitochondrion
   enzyme: ATP synthase D chain mitochondrial, gene not recorded
   enzyme: ATP synthase subunit beta, mitochondrial, encoded by ATP5F1B; located in mitochondrial inner membrane
   enzyme: ATP synthase F0 subunit 8, gene not recorded; located in mitochondrial inner membrane
   enzyme: ATP synthase subunit g, mitochondrial, encoded by ATP5MG; located in mitochondrion
   enzyme: ATP synthase subunit s, mitochondrial, encoded by DMAC2L; located in mitochondrion
   enzyme: ATP synthase B chain mitochondrial, gene not recorded
   enzyme: ATP synthase F chain mitochondrial, gene not recorded
   enzyme: ATP synthase subunit gamma, mitochondrial, encoded by ATP5F1C; located in mitochondrion
   enzyme: ATP synthase F0 subunit 6, gene not recorded; located in mitochondrion
   enzyme: ATP synthase 6, gene not recorded; located in mitochondrion
   enzyme: ATP synthase alpha chain mitochondrial precursor, gene not recorded
   enzyme: ATP synthase subunit alpha, mitochondrial, encoded by ATP5F1A; located in mitochondrion
   enzyme: ATP synthase subunit g 2, mitochondrial, encoded by ATP5MGL
   enzyme: ATP synthase gamma chain mitochondrial, gene not recorded
   enzyme: ATP synthase subunit d, mitochondrial, encoded by ATP5PD; located in mitochondrion
5. ADP + a reduced thioredoxin => dADP + an oxidized thioredoxin + H2O (EC 1.17.4.1)
   enzyme: ADP reductase, encoded by RRM1 + RRM2; cofactors: binuclear non-heme iron cluster; located in cytosol
6. dADP + ATP => ADP + dATP (EC 2.7.4.6)
   enzyme: Nucleoside diphosphate kinase homolog 5, encoded by NME5
   enzyme: Nucleoside diphosphate kinase 6, encoded by NME6
   enzyme: nucleoside diphosphate kinase, encoded by NME4; located in mitochondrion; evidence: experimental, PMID 9098850. Note: Nucleotide diphosphate (NDP) kinases are ubiquitious hexameric enzymes that catalyze the exchange of γ phosphates between nucleoside di and triphosphates. They all have a conserved histidine residue that is transiently phosphorylated during the catalytic reaction [PMID 9099850]. These enzymes play a vital role in maintaining a balance in cellular nucleoside phosphates. NDP kinases are localized to different cellular compartments. This novel enzyme was discovered by screening a human gastric cDNA library. It was found to localize to the mitochondria where it is associated with the mitochondrial membrane [PMID 10799505]. It may play a role in maintaining nucleoside phosphates for proper mitchondrial function.
   enzyme: Nucleoside diphosphate kinase 7, encoded by NME7
   enzyme: Putative nucleoside diphosphate kinase, encoded by O60361
   enzyme: dADP kinase, encoded by NME1 + NME2; evidence: experimental, PMID 9924799. Note: The eukaryotic nucleoside diphosphate kinase is a hexamer composed of any combination of nucleoside diphosphate kinase A and nucleoside diphosphate kinase B subunits (most prokaryotes have a tetrameric enzyme). The subunits are encoded by the HS00300 and HS04463 genes, respectively, both of which are located on chromosome 17 [PMID 1988104, 8406509, 7685630, 8270257]. The enzyme is expressed ubiquitously [PMID 11998956]. The enzyme is multifunctional, and catalyzes the following biochemical reactions [PMID 12009894]: (1) Phosphotransferring activity from mainly ATP to cognate NDPs generating nucleoside triphosphates (NTPs). (2) Autophosphorylation activity from ATP and GTP. (3) Protein kinase (phosphotransferring) activity phosphorylating proteins such as myelin basic protein. Both subunits have been cloned, expressed in E. coli, and purified to homogeneity [PMID 9488696]. nucleoside diphosphate kinase A has been crystallized [PMID 11835509]. While NDP kinase can function to provide NTPs as a housekeeping enzyme, it also has some other functions. NDK-A and -B were shown to be identical to the tumor suppressor proteins nm23-H1 and nm23-H2, respectively. The proteins have been demonstrated to be powerful metastasis suppressors [PMID 2509941, 7916650, 9513729, 11776896, 11319942, 11918081]. In addition, the proteins may play a role in signal transduction [PMID 12848342, 12848341]. The enzyme has been found as a key molecule in breast tumor angiogenesis [PMID 18851697]. Mutations in the genes were linked to several types of tumors [PMID 2015608, 11960382, 12452062, 12174914, 12405283, 12137595].
   enzyme: Nucleoside diphosphate kinase 3, encoded by NME3

Genes (35): ADSS1, ADSS2, ADSL, AK4, AK3, AK1, AK2, AK5, AK8, AK7, ATP5F1E, ATP5F1D, ATP5PB, ATP5F1EP2, ATP5MF, ATP5ME, ATP5F1B, ATP5MG, DMAC2L, ATP5F1C, ATP5F1A, ATP5MGL, ATP5PD, RRM1, RRM2, NME5, NME6, NME4, NME7, O60361, NME1, NME2, NME3, AK6, RRM2B

The pathway described above is: superpathway of adenosine nucleotides de novo biosynthesis I (from IMP and L-aspartate)

Identifier: PWY-7229
Pathway class: Purine Nucleotide De Novo Biosynthesis
Sub-pathways: adenosine deoxyribonucleotides de novo biosynthesis I; adenosine ribonucleotides de novo biosynthesis
Linked pathways: L-aspartate -> aspartate biosynthesis; IMP -> Inosine-5'-phosphate Biosynthesis
Expected taxonomic range: Eukaryota; Archaea; Bacteria
